Penal skin
Organism: Homo sapiens
Source: UniProt tissue, tissue

Members (17):
- LCE1A, LCE1B, LCE1C, LCE1D, LCE1E, LCE1F, LCE2A, LCE2B, LCE2C, LCE2D, LCE3A, LCE3B, LCE3C, LCE3D, LCE3E, LCE4A, LCE5A